PP2D1: innate immunity interactions
Curated in InnateDB. Organism: Homo sapiens.

APP physically associates with PP2D1 (physical association). protein array, PMID 21832049